Anisoles
Mus musculus, Comparative Toxicogenomics Database, MeSH D000840

Anisoles results in increased expression of protein:
- Nqo1 (PMID 19785463)
